4-Sulfocatechol (cpd04075) in ModelSEED biochemistry

formula C6H5O5S, charge -1, mass 189.0; SMILES O=S(=O)([O-])c1ccc(O)c(O)c1; InChIKey LTPDITOEDOAWRU-UHFFFAOYSA-M

Synonyms: 3,4-dihydroxybenzenesulfonate; 4SC

KEGG C06674; MetaCyc CPD-10418

Formed in:
- O2 + 3 H+ + Sulfanilic acid => NH3 + 4-Sulfocatechol (rxn03591, EC 1.14.12.-)
Consumed in:
- O2 + 4-Sulfocatechol => 2 H+ + 3-Sulfomuconate (rxn03590, EC 1.13.11.-, 1.13.11.3)